Reaction: leukotriene E4 [side 1] = leukotriene E4 [side 2]
Mass and charge balanced. Transport between compartments.
Compounds:
- leukotriene E4 (MNXM162503; chebi:57462), C23H36NO5S, charge -1, SMILES CCCCC/C=C\C/C=C\C=C\C=C\[C@@H](SC[C@H]([NH3+])C(=O)[O-])[C@@H](O)CCCC(=O)[O-]

The same reaction in each source database:
- BiGG: Leukotriene E4 cytosol [model boundary] = Leukotriene E4 cytosol [extracellular]
- BiGG: Leukotriene E4 cytosol [cytosol] = Leukotriene E4 cytosol [extracellular]
- Rhea: leukotriene E4(out) = leukotriene E4(in)
- VMH: leukotriene E4(1-) [cytosol] => leukotriene E4(1-) [nucleus]
- VMH: leukotriene E4(1-) [cytosol] => leukotriene E4(1-) [peroxisome]
- VMH: leukotriene E4(1-) [extracellular] => leukotriene E4(1-) [cytosol]

Names: Leukotriene E4 exchange; Leukotriene E4 transport

Source identifiers: BiGG EX_leuktrE4_e, BiGG LEUKTRE4t, Rhea 72747, VMH HMR_1089, VMH HMR_1286, VMH LEUKTRE4t
MetaNetX MNXR101048
